RNA interference (RNAi) in the Nucleus: roles for small RNA in transcription, epigenetics and beyond
RNA interference (RNAi) in the Nucleus: roles for small RNA in transcription, epigenetics and beyond. Stephane E Castel, et al. Nat Rev Genet. ;14(2):100-112. PMC4205957, F4

a | In the supportive vegetative nucleus of the Arabidopsis male gametophyte ddm1 expression is repressed which leads to the loss of cytosine methylation and reveals transposons. Transposons are processed into 21nt siRNA that are mobile and can direct PTGS in the sperm nuclei. They may also impact transposons transcriptionally by directing or inhibiting epigenetic modification. Red lollipops represent 5meC. b | The supportive central cell of the Arabidopsis female gametophyte reveals transposons for transcription by downregulating the maintenance DNA methyltransferase MET1 and expressing the DNA glycosylase DEMETER causing a loss of cytosine methylation. This activates the RdDM pathway and produces 24nt siRNA that may be transported to the egg cell to enforce transcriptional silencing through AGO9. Red lollipops represent 5meC. c | In the Drosophila ovariole the flamenco cluster is expressed in somatic follicle cells, and generates piRNA independently of the ping-pong cycle. Loaded Piwi silences the gypsy family of retrotransposons which could otherwise form infectious particles. In oocytes and surrounding nurse cells all piRNA clusters are expressed and the primary transcripts enter the ping-pong cycle to produce piRNA. Active transposons are post-transcriptionally silenced, and nuclear Piwi promotes transcriptional silencing via H3K9 methylation, and HP1a localization. The HP1a homolog Rhino binds to heterochromatic piRNA clusters in place of HP1a and promotes transcription.

Text mining of the figure suggests these Drosophila melanogaster genes: ago, egg, piwi
